Pathway figure: The pseudaminic acid biosynthetic pathway in H
Paper: Small-Molecule Inhibitors of the Pseudaminic Acid Biosynthetic Pathway: Targeting Motility as a Key Bacterial Virulence Factor. Robert Ménard, et al. Antimicrob Agents Chemother. 2014 Dec;58(12):7430-7440. PMC4249573, F1

Caption: The pseudaminic acid biosynthetic pathway in H. pylori and C. jejuni. Biosynthetic intermediates are UDP-GlcNAc (I), UDP-2-acetamido-2,6-dideoxy-β-l-arabino-hexos-4-ulose (II), UDP-4-amino-4,6-dideoxy-β-l-AltNAc (III), UDP-2,4-diacetamido-2,4,6-trideoxy-β-l-altropyranose (IV), 2,4-diacetamido-2,4,6-trideoxy-l-altropyranose (V), and pseudaminic acid (VI).
